# HDAC9-NCOR1 complex

Organism: Homo sapiens
Source: CORUM
Cell line: human brain, HEK293T cells
Purification: coimmunoprecipitation; gst pull down; western blot; flag tag
Reference: PMID 12590135

The HDAC9 gene encodes multiple protein isoforms, some of which display distinct cellular localization patterns. For example, full-length HDAC9 is localized in the nucleus, but the isoform lacking the region encoded by exon 7 is in the cytoplasm. HDAC9 interacts and co-localizes in vivo with a number of transcriptional repressors and co-repressors, including TEL and N-CoR, whose functions have been implicated in the pathogenesis of hematological malignancies. Results suggest that HDAC9 plays a role in hematopoiesis; its deregulated expression may be associated with some human cancers (PMID: 12590135).

Subunits (2):
- HDAC9 (histone deacetylase 9): Histone deacetylase 9
- NCOR1 (nuclear receptor corepressor 1): Nuclear receptor corepressor 1

Functions: histone deacetylase activity; regulation of gene expression; histone deacetylase binding
